8-demethyl-8-(2-O-methyl-alpha-L-rhamnosyl)-tetracenomycin C (cpd33337) in ModelSEED biochemistry

formula C29H30O15, charge 0, mass 618.547; SMILES COC(=O)c1c(O[C@@H]2O[C@@H](C)[C@H](O)[C@@H](O)[C@H]2OC)cc2cc3c(c(O)c2c1C)C(=O)[C@]1(O)C(=O)C=C(OC)[C@@H](O)[C@]1(O)C3=O; InChIKey HDQAHAYFRSTUFM-LMEYJBJCSA-N

Synonyms: 8-demethyl-8-(2-methoxy-alpha-L-rhamnosyl)tetracenomycin C; methyl (6aR,7S,10aR)-3-[(6-deoxy-2-O-methyl-alpha-L-mannopyranosyl)oxy]-6a,7,10a,12-tetrahydroxy-8-methoxy-1-methyl-6,10,11-trioxo-6,6a,7,10,10a,11-hexahydrotetracene-2-carboxylate

MetaCyc CPD-16640; ChEBI 78285

Formed in:
- S-Adenosyl-L-methionine + 8-demethyl-8-alpha-L-rhamnosyl-tetracenomycin C <=> S-Adenosyl-homocysteine + H+ + 8-demethyl-8-(2-O-methyl-alpha-L-rhamnosyl)-tetracenomycin C (rxn43223, EC 2.1.1.305)
Consumed in:
- S-Adenosyl-L-methionine + 8-demethyl-8-(2-O-methyl-alpha-L-rhamnosyl)-tetracenomycin C <=> S-Adenosyl-homocysteine + H+ + 8-demethyl-8-(2,3-O-dimethyl-alpha-L-rhamnosyl)-tetracenomycin C (rxn48063, EC 2.1.1.306)